Relations of Homo sapiens MIR4725 in Comparative Toxicogenomics Database, through Pathway Commons

MIR4725 is affected by decabromodiphenyl ether [PMID 34166751]; sodium arsenite [PMID 28972549].